V-type proton ATPase subunit G 3 (gene ATP6V1G3, UniProt Q96LB4, HMDBP01166, locus 1q31.3); also called V-ATPase 13 kDa subunit 3, V-ATPase subunit G 3, Vacuolar proton pump subunit G 3

Organism: Homo sapiens
Type: enzyme
Location: Cytoplasmic
General function: Involved in hydrolase activity, acting on acid anhydrides, catalyzing transmembrane movement of substances
Specific function: Catalytic subunit of the peripheral V1 complex of vacuolar ATPase (V-ATPase). V-ATPase is responsible for acidifying a variety of intracellular compartments in eukaryotic cells
Domains: V-ATPase_G (PF03179)

Associated metabolites:
Adenosine triphosphate; ADP; Phosphate; Water

Gene Ontology:
Component: protein complex; macromolecular complex; vacuolar proton-transporting v-type atpase complex; proton-transporting v-type atpase complex; proton-transporting two-sector atpase complex
Function: hydrolase activity, acting on acid anhydrides, catalyzing transmembrane movement of substances; catalytic activity; hydrolase activity; hydrolase activity, acting on acid anhydrides
Process: establishment of localization; hydrogen transport; transport; proton transport

References:
PMID 15489334, PMID 16710414, PMID 12384298